MNXR193208: reaction in the MetaNetX namespace

Reaction: flavokermesate (MNXM127189) + a reduced flavin (MNXM728238) + O2 (MNXM735438) = kermesate (MNXM527659) + an oxidized flavin (MNXM729100) + H2O (WATER)
Not balanced or not checked.
Compounds:
- flavokermesate (MNXM127189; chebi:149532), C16H9O7, charge -1, SMILES CC1=C(C(=O)[O-])C(O)=CC2=C1C(=O)C1=C(C=C(O)C=C1O)C2=O
- a reduced flavin (MNXM728238; chebi:62787), C12H11N4O2*, charge 0, SMILES [*]N1C2=CC(C)=C(C)C=C2NC2=C1NC(=O)NC2=O
- O2 (MNXM735438; chebi:15379), O2, charge 0, SMILES O=O
- kermesate (MNXM527659; chebi:149530), C16H9O8, charge -1, SMILES CC1=C(C(=O)[O-])C(O)=CC2=C1C(=O)C1=C(C2=O)C(O)=C(O)C=C1O
- an oxidized flavin (MNXM729100; chebi:60531), C12H8N4O2*, charge -1, SMILES [*]N1C2=CC(C)=C(C)C=C2N=C2C(=O)[N-]C(=O)N=C21
- H2O (WATER; mnx:WATER), H2O, charge 0, SMILES [H]O[H]
EC numbers: 1.14.14

The same reaction in each source database:
- MetaCyc RXN-21542: flavokermesate + dioxygen + a reduced [NADPH-hemoprotein reductase] => kermesate + H2O + an oxidized [NADPH-hemoprotein reductase]
